Reaction: pravastatin sodium (MNXM160467) + 2 H(+) (MNXM1) + 2 O2 (MNXM735438) + 2 NADPH (MNXM738702) = 2 NADP(+) (MNXM5) + H2O2 (MNXM732620) + Triol metabolite of pravastatin (MNXM744924)
Mass and charge balanced.
Compounds:
- pravastatin sodium (MNXM160467; chebi:8361), C23H35NaO7, charge 0, SMILES CC[C@H](C)C(=O)O[C@H]1C[C@H](O)C=C2C=C[C@H](C)[C@H](CC[C@@H](O)C[C@@H](O)CC(=O)[O-])[C@H]21.[Na+]
- H(+) (MNXM1; mnx:PROTON), H, charge 1, SMILES [H+]
- O2 (MNXM735438; chebi:15379), O2, charge 0, SMILES O=O
- NADPH (MNXM738702; chebi:57783), C21H26N7O17P3, charge -4, SMILES NC(=O)C1=CN([C@@H]2O[C@H](COP(=O)([O-])OP(=O)([O-])OC[C@H]3O[C@@H](N4C=NC5=C4N=CN=C5N)[C@H](OP(=O)([O-])[O-])[C@@H]3O)[C@@H](O)[C@H]2O)C=CC1
- NADP(+) (MNXM5; chebi:58349), C21H25N7O17P3, charge -3, SMILES NC(=O)C1=CC=C[N+]([C@@H]2O[C@H](COP(=O)([O-])OP(=O)([O-])OC[C@H]3O[C@@H](N4C=NC5=C4N=CN=C5N)[C@H](OP(=O)([O-])[O-])[C@@H]3O)[C@@H](O)[C@H]2O)=C1
- H2O2 (MNXM732620; chebi:16240), H2O2, charge 0, SMILES [H]OO[H]
- Triol metabolite of pravastatin (MNXM744924; biggM:tripvs), C23H37NaO9, charge 0, SMILES CCC(C)C(=O)OC1CC(O)C(O)C2=CC(O)C(C)C(CCC(O)CC(O)CC(=O)O[Na])C21

The same reaction in each source database:
- BiGG: 2 Nicotinamide adenine dinucleotide phosphate + Hydrogen peroxide + Triol metabolite of pravastatin = 2 H+ + 2 Nicotinamide adenine dinucleotide phosphate - reduced + 2 O2 O2 + Pravastatin

Names: Formation of triol metabolite of pravastatin in hepatocytes

Source identifiers: BiGG TRIPVShc
MetaNetX MNXR163035
